Curated chemical-gene interactions, Comparative Toxicogenomics Database
Organism: Gallus gallus

Effects on cell and tissue processes:
- [[Chlorpyrifos co-treated with cypermethrin] results in increased negative regulation of collagen biosynthetic process] which results in decreased abundance of the compound, in Chick Embryo, Head (PMID 31593814)

Compound: Hydroxyproline (MeSH D006909)
